Pathway figure: Model summarizing the Tax-1–G-protein interactions
Paper: Human T-cell leukemia virus type-1 Tax oncoprotein regulates G-protein signaling. Jean-Claude Twizere, et al. Blood. 2007 Feb 1;109(3):1051-1060. PMC1785145, F7
Automatic matches of the figure's words to Homo sapiens gene names (unchecked): FZD4, NMUR1, LPAR3, LGR6, MRGPRX3, MRGPRX4, GPR151, OXER1, GPRC6A, MRGPRX1, VN1R17P, GPR166P, GRM1, GRM2, GRM3, GRM4, GRM5, GRM6, GRM7, GRM8, CASR, GABBR1, GABBR2, GPR156, GPR158, GPR179, GPRC5A, GPRC5B, GPRC5C, GPRC5D, MTG1, RAF1, MAP2K7, MAP2K1, MAP2K2, MAP3K1, EPHB2, MAPK1, MAPK3, EPHA4, MAPK8

Caption: Model summarizing the Tax-1–G-protein interactions. After T-cell infection by HTLV-1, Tax-1 induced the expression of several genes, including chemokines, that bound to their specific GPCRs. Tax-1 also migrated to the cytoplasm and the plasma membrane, bound to the Gβγ heterodimer complex, and regulated specific ligand-receptor interaction, T-cell migration, and intracellular G-protein effector activation. Tax-1 also affected intracellular Gβγ-effector activation by direct binding to the Gβ subunit and by inactivating the G-protein pathway suppressor 2. As a feedback loop, Gβγ inhibits HTLV-1 expression and contributes to viral escape from immune surveillance.
